H2BC18 (Homo sapiens): relations recorded in Comparative Toxicogenomics Database

H2BC18 is affected by (+)-catechin [PMID 24763279]; Bisphenol B [PMID 34186270]; Licochalcone B [PMID 33647349]; N(alpha)-methyl-L-tryptophan [PMID 31054353]; N-Nitrosopyrrolidine [PMID 32234424]; S-(1,2-dichlorovinyl)-L-cysteine [PMID 35811015]; aflatoxin B1 [PMID 27153756]; alpha phellandrene [PMID 25075043]; benzo[a]pyrene [PMID 22178795, 27901495, 33044785]; bisphenol A [PMID 29275510, 34186270]; cadmium atom [PMID 24376830]; cisplatin [PMID 27594783]; dioxygen [PMID 26516004]; gallic acid [PMID 34408198]; iron dichloride [PMID 35984750]; lipopolysaccharide [PMID 35811015]; methylisothiazolinone [PMID 31629900]; perfluorooctanoic acid [PMID 36326898]; permethrin [PMID 37047231]; sunitinib [PMID 31533062].